Pathway figure: Formation of resveratrol metabolites by various UDP-glucuronosyltransferases (UGTs) and cytosolic sulfotransferases (SULTs) in humans
Paper: Involvement of UDP-Glucuronosyltransferases and Sulfotransferases in the Excretion and Tissue Distribution of Resveratrol in Mice. Michaela Böhmdorfer, et al. Nutrients. 2017 Dec;9(12):1347. PMC5748797, F1
Text mining of the figure suggests these Homo sapiens genes: UGT1A1, SULT1E1, SULT1A1, SULT1A2, SULT1A3, UGT1A9

Caption: Formation of resveratrol metabolites by various UDP-glucuronosyltransferases (UGTs) and cytosolic sulfotransferases (SULTs) in humans. Conjugates in bold represent the main metabolic pathway.
